Molecular Mechanisms of Chondrocyte Proliferation and Differentiation
Molecular Mechanisms of Chondrocyte Proliferation and Differentiation. Hui Chen, et al. Front Cell Dev Biol. 2021;9:664168. PMC8194090, F3

The Ihh signaling pathway in chondrocytes. When Ihh signaling is produced, it binds to Ptc, and then the inhibition of Ptc on Smo is relieved, which result in the activation of Gli. Next Gli enters the nucleus to regulate the expression of target genes (Sox9, Runx2, PTHrp).

Automatic matches of the figure's words to Homo sapiens gene names (unchecked): RUNX2, SOX9, IHH, SMO
Automatic matches of the figure's words to Mus musculus gene names (unchecked): Runx2, Sox9, Ihh, Smo
